Relations of Homo sapiens M6PR in Comparative Toxicogenomics Database, through Pathway Commons
Pathway Commons computed the links between genes from records about chemicals. Many just mean that two genes share a chemical or a treatment in the cited papers.

M6PR has its expression controlled by NAT10 [PMID 35877022].
M6PR has its state changed by OGA.
M6PR is affected by 17beta-estradiol [PMID 19167446]; 2,3,7,8-tetrachlorodibenzodioxine [PMID 19684285]; 5-fluorouracil [PMID 15585135]; CGP 52608 [PMID 28238834]; FR900359 [PMID 37730182]; LY294002 [PMID 12710931]; N-methyl-4-phenylpyridinium; Yessotoxin [PMID 30679557]; aflatoxin B1 [PMID 27153756]; all-trans-retinoic acid [PMID 33167477]; bisphenol A [PMID 34186270]; chloroquine [PMID 29940786]; cisplatin [PMID 27594783]; cobalt dichloride [PMID 19376846]; copper(II) sulfate [PMID 19549813]; coumarin [PMID 35688186]; dicrotophos [PMID 28302478]; enzyme inhibitor [PMID 23301498]; gallic acid [PMID 34408198]; ivermectin [PMID 32959892]; ketoconazole [PMID 36621641]; nickel atom [PMID 23195993, 24768652, 25583101]; paracetamol [PMID 21420995, 22230336]; perfluorooctanoic acid [PMID 26879310]; silicon dioxide [PMID 25895662].
M6PR is affected by sunitinib [PMID 31533062]; torcetrapib [PMID 23228038]; uranium atom [PMID 15672453]; valproic acid [PMID 23179753]; zoledronic acid [PMID 28871336].
M6PR is in a complex with RORA.